Disease: Hendra virus infection
KEGG disease H01538
Category: Viral infectious disease

Hendra virus (HeV) is an enveloped, single-stranded negative sense RNA virus that is a prototype member of the genus Henipavirus in the family Paramyxoviridae. HeV is a zoonotic virus that emerged in 1994 in the Brisbane suburb of Hendra, Queensland, Australia. HeV causes severe respiratory and neurological disease. The known natural reservoir hosts of HeV are several species of pteropid fruit bats.

Pathogens:
  Hendra virus

Parent group:
  Henipavirus infection

Classification:
  Human diseases in ICD-11 classification > 01 Certain infectious or parasitic diseases > Certain zoonotic viral diseases > 1D63  Henipavirus encephalitis
  Genome-based classification of infectious diseases > Viral infections > Infections caused by -ssRNA viruses
  Infectious diseases by law in Japan [br08406.html]
  Specified pathogens by law in Japan [br08416.html]

Cross-references:
  ICD-11: 1D63
  MeSH: D045464

References:
  Broder CC et al. Hendra virus and Nipah virus animal vaccines. Vaccine 34:3525-34 (2016) doi:10.1016/j.vaccine.2016.03.075
  Middleton D. Hendra virus. Vet Clin North Am Equine Pract 30:579-89 (2014) doi:10.1016/j.cveq.2014.08.004
